# pyruvyl transferase EpsI
KEGG ortholog K19426
Symbol: epsI
EC: 2.-.-.-

Functional classification:
* KEGG Orthology (KO) > Not Included in Pathway or Brite > Unclassified: metabolism > Enzymes with EC numbers

Genes in model organisms:
* Bacillus subtilis subsp. subtilis 168: epsI

Cross-references:
* COG: COG5039
